Scheme describing the mechanism of lethal autophagy induced by DDA
Ligand-dependent transcriptional induction of lethal autophagy: A new perspective for cancer treatment. Sandrine Silvente-Poirot, et al. Autophagy. 2018;14(3):555-557. PMC5915042, F1

Scheme describing the mechanism of lethal autophagy induced by DDA. The binding of DDA to NR1H2 and the transcriptional activation of LC3, TFEB, NR4A1/Nur77 and NR4A3/NOR1 genes are essential for DDA to mediate lethal autophagy in cancers in vitro and in vivo. The inhibition of the cholesterol-5,6-epoxide hydrolase (ChEH) and of its EBP/D8D7I subunit by DDA leading to sterol accumulation participates in a DDA-induced increase in lysosome formation, an essential part of the autophagy pathway. This dual targeting may explain the sustained lethal autophagy induced by DDA. LY, lysosome; AP, autophagosome; AM, amphisome; AL, autolysosome.

Candidate Homo sapiens genes, from OCR of the figure and alias matching: NR1H2, EBP, NR4A1, TFEB
